MNXR202520: reaction in the MetaNetX namespace

Reaction: NADH + hydroxyacetone + H(+) + NH4(+) = 2-aminopropan-1-ol + NAD(+) + H2O
Mass and charge balanced.
Compounds:
- NADH (MNXM10; chebi:57945), C21H27N7O14P2, charge -2, SMILES NC(=O)C1=CN([C@@H]2O[C@H](COP(=O)([O-])OP(=O)([O-])OC[C@H]3O[C@@H](N4C=NC5=C4N=CN=C5N)[C@H](O)[C@@H]3O)[C@@H](O)[C@H]2O)C=CC1
- hydroxyacetone (MNXM1744; chebi:27957), C3H6O2, charge 0, SMILES CC(=O)CO
- H(+) (MNXM1; mnx:PROTON), H, charge 1, SMILES [H+]
- NH4(+) (MNXM729302; chebi:28938), H4N, charge 1, SMILES [H][N+]([H])([H])[H]
- 2-aminopropan-1-ol (MNXM511538; chebi:195439), C3H10NO, charge 1, SMILES CC([NH3+])CO
- NAD(+) (MNXM8; chebi:57540), C21H26N7O14P2, charge -1, SMILES NC(=O)C1=CC=C[N+]([C@@H]2O[C@H](COP(=O)([O-])OP(=O)([O-])OC[C@H]3O[C@@H](N4C=NC5=C4N=CN=C5N)[C@H](O)[C@@H]3O)[C@@H](O)[C@H]2O)=C1
- H2O (WATER; mnx:WATER), H2O, charge 0, SMILES [H]O[H]

The same reaction in each source database:
- Rhea 76795: 2-aminopropan-1-ol + NAD(+) + H2O = hydroxyacetone + NH4(+) + NADH + H(+)
